Relations of Homo sapiens ZNF791 in Comparative Toxicogenomics Database, through Pathway Commons

ZNF791 is affected by (-)-epigallocatechin 3-gallate [PMID 22079256]; Lactic Acid [PMID 30851411]; Resveratrol [PMID 23557933]; acrolein [PMID 32699268]; aflatoxin M1 [PMID 30928695]; alpha-pinene [PMID 32699268]; benzo[a]pyrene diol epoxide I [PMID 20018196]; bisphenol A [PMID 22574217]; cisplatin [PMID 27392435]; copper(II) sulfate [PMID 19549813]; doxorubicin [PMID 29803840]; ozone [PMID 32699268, 35430440]; potassium chromate [PMID 22079256]; urethane [PMID 28818685]; valproic acid [PMID 24935251]; volatile organic compound [PMID 32699268].